A mathematical model (Rattus norvegicus)

Compartments: Cell (size 1) GO:0005623

Species
- NGF: initial 0; fixed; UniProt P25427 Ngf
- TrkA: initial 8.52065; UniProt P35739 Ntrk1
- pTrkA: initial 0; UniProt P35739 Ntrk1
- pTrkA_Akt: initial 0; UniProt P35739 Ntrk1; UniProt Q63484 Akt3; KEGG C00562
- Akt: initial 1.15595; UniProt Q63484 Akt3
- pAkt: initial 0; KEGG C00562; Reactome REACT_13319
- S6: initial 3.55234; UniProt P62755 Rps6
- pAkt_S6: initial 0; UniProt Q63484 Akt3; UniProt P62755 Rps6; KEGG C00562
- pS6: initial 0; KEGG C00562; UniProt P62755 Rps6
- pro_TrkA: initial 8.52065; fixed; UniProt P35739 Ntrk1
- NGF_TrkA: initial 0; UniProt P35739 Ntrk1; UniProt P25427 Ngf

Reactions
1. NGF+TrkA (non-covalent binding): NGF + TrkA <=> NGF_TrkA
   rate = Cell * (k1 * NGF * TrkA - k2 * NGF_TrkA)
   with k1 = 0.00269408, k2 = 0.0133747
   Reactome REACT_10088, GO:0005167
2. pTrkA+Akt (non-covalent binding): pTrkA + Akt <=> pTrkA_Akt
   rate = Cell * (k1 * pTrkA * Akt - k2 * pTrkA_Akt)
   with k1 = 0.0882701 per conc per second, k2 = 1.47518e-10 per second
   GO:0005515
3. Akt_phosphorylation (phosphorylation): pTrkA_Akt => pTrkA + pAkt
   rate = Cell * k1 * pTrkA_Akt
   with k1 = 0.0202517
   GO:0004672
4. pTrkA_degradation (degradation): pTrkA => (nothing)
   rate = Cell * k1 * pTrkA
   with k1 = 0.0684084 per second
   GO:0030163
5. pAkt+S6 (non-covalent binding): pAkt + S6 <=> pAkt_S6
   rate = Cell * (k1 * pAkt * S6 - k2 * pAkt_S6)
   with k1 = 68.3666 per conc per second, k2 = 5.23519 per second
   Reactome REACT_12442, GO:0005515
6. S6_phosphorylation (phosphorylation): pAkt_S6 => pAkt + pS6
   rate = Cell * k1 * pAkt_S6
   with k1 = 0.0056515 per second
   GO:0004672, Reactome REACT_12442
7. pAkt_dephospho (dephosphorylation): pAkt => Akt
   rate = Cell * k1 * pAkt
   with k1 = 1.28135 per second
   GO:0004721
8. pS6_dephospho (dephosphorylation): pS6 => S6
   rate = Cell * k1 * pS6
   with k1 = 0.000293167 per second
   GO:0004721
9. TrkA_synthesis (translation): pro_TrkA => TrkA
   rate = Cell * TrkA_turnover * pro_TrkA
   GO:0010467
10. TrkA_phosphorylation (phosphorylation): NGF_TrkA => pTrkA
   rate = Cell * k1 * NGF_TrkA
   with k1 = 0.00833178 per second
   GO:0004672
11. TrkA_degradation (degradation): TrkA => (nothing)
   rate = Cell * TrkA_turnover * TrkA
   GO:0030163

Rules and equations
- pS6_total = pS6 * pS6_scaleFactor
- pAkt_total = (pAkt + pAkt_S6) * pAkt_scaleFactor
- pTrkA_total = (pTrkA + pTrkA_Akt) * pTrkA_scaleFactor
- NGF = NGF_conc_step + {NGF_conc_pulse if time <= pulse_time; otherwise 0} + NGF_conc_ramp * time / ramp_time

Parameters
pTrkA_scaleFactor = 0.848783 ng; pAkt_scaleFactor = 2.42381 ng; pS6_scaleFactor = 0.525843 ng; NGF_conc_step = 0 ng per ml; NGF_conc_pulse = 0 ng per ml; NGF_conc_ramp = 30 ng per ml; TrkA_turnover = 0.00110324 per second; pulse_time = 60 seconds; ramp_time = 3600 seconds

Initial assignments
- TrkA = pro_TrkA

This is Fujita2010_Akt_Signalling_NGF (BioModels BIOMD0000000263).

Organism: Rattus norvegicus
Publication: PMID 20664065
Annotated as: Reactome REACT_12056, Reactome REACT_12464.1, GO:0043491, GO:0048011

NGF dependent Akt pathway model
made by Kazuhiro A. Fujita.
This is the NGF dependent Akt pathway model described in:
Decoupling of receptor and downstream signals in the Akt pathway by its low-pass filter characteristics.
Fujita KA, Toyoshima Y, Uda S, Ozaki Y, Kubota H, and Kuroda S. Sci Signal. 2010 Jul 27;3(132):ra56. PMID: 20664065 ; DOI: 10.1126/scisignal.2000810
Abstract:
In cellular signal transduction, the information in an external stimulus is encoded in temporal patterns in the activities of signaling molecules; for example, pulses of a stimulus may produce an increasing response or may produce pulsatile responses in the signaling molecules. Here, we show how the Akt pathway, which is involved in cell growth, specifically transmits temporal information contained in upstream signals to downstream effectors. We modeled the epidermal growth factor (EGF)–dependent Akt pathway in PC12 cells on the basis of experimental results. We obtained counterintuitive results indicating that the sizes of the peak amplitudes of receptor and downstream effector phosphorylation were decoupled; weak, sustained EGF receptor (EGFR) phosphorylation, rather than strong, transient phosphorylation, strongly induced phosphorylation of the ribosomal protein S6, a molecule downstream of Akt. Using frequency response analysis, we found that a three-component Akt pathway exhibited the property of a low-pass filter and that this property could explain decoupling of the peak amplitudes of receptor phosphorylation and that of downstream effectors. Furthermore, we found that lapatinib, an EGFR inhibitor used as an anticancer drug, converted strong, transient Akt phosphorylation into weak, sustained Akt phosphorylation, and, because of the low-pass filter characteristics of the Akt pathway, this led to stronger S6 phosphorylation than occurred in the absence of the inhibitor. Thus, an EGFR inhibitor can potentially act as a downstream activator of some effectors.
The different versions of input, step, pulse and ramp, can be simulated using the parameters NGF_conc_pulse , NGF_conc_step and NGF_conc_ramp . Depending on which one is set unequal to 0, either a continous pulse with value NGF_conc_pulse , a 60 second step with NGF_conc_step or a signal increasing from 0 to NGF_conc_pulse over a time periode of 3600 seconds are used as input. In case more than one parameter is set to values greater than 0 these input profiles are added to each other. The pulse time and the time over which the ramp input increases can be set by pulse_time and ramp_time .